quercetin sulfate biosynthesis

Organism: Arabidopsis thaliana
Source: AraCyc PMN 17

Reactions in order:
1. quercetin + 3'-phosphoadenylyl-sulfate => H+ + adenosine 3',5'-bisphosphate + quercetin 3-sulfate (EC 2.8.2.25; FLAVONOL-3-SULFOTRANSFERASE-RXN)
   enzyme: flavonol 3-sulfotransferase, encoded by AT2G27570, AT5G43690, AT2G03750, AT3G45080, AT1G28170, AT1G13430, AT3G51210, AT4G26280
   enzyme: brassinosteroid sulfotransferase, encoded by AT2G14920; evidence: PMID 15167709, 17039368. Note: The ST4a protein is a member of the SULT203 family of sulfotransferases [PMID 15167709]. Though it was tested against a broad range of substrates including phenolic acids, desulfoglucosinolates and several types of plant hormones, this enzyme specifically acted on brassinosteroids in in vitro assays [PMID 17039368]. In particular, ST4a works on active brassinosteroids including castasterone, brassinolide, and (22R,23R)-28-homobrassinosteroids but not on related mammalian hydroxysteroids or estrogens [PMID 17039368]. The C22-hydroxyl group seems like a likely target for the sulfate addition (as depicted in two reactions for this enzyme), but the exact site of modification has not been identified. Transcript analyses indicate that the ST4a gene is expressed primarily in roots, and that its expression can be repressed by cytokinin, indicating an opportunity for hormone crosstalk [PMID 17039368], but the biological relevance of this finding has not been explored. Two similar proteins, ST4b (At1g13420) and St4c (At1g13430) were also tested but showed no in vitro activity with brassinosteroids [PMID 17039368]. The biological function of this enzyme has not yet been deduced. Given its relative specificity for active brassinosteroids, it is likely to act in the regulation of this important phytohormone. However, sulfated brassinosteorids have not yet been conclusively detected in vivo in plants [PMID 17039368]. There is some indirect evidence for their existence, but the biological activity of these compounds remains to be determined [PMID 17039368].
   enzyme: quercetin 3-sulfotransferase, encoded by AT3G45070; evidence: PMID 7991681, 17095238. Note: A flavonoid 7-sulfotransferase from Arabidopsis thaliana, AtST3a, was cloned and characterized. The recombinant protein exhibited strict specificity for position 7 of flavonoids. However, unlike the flavonoid 7-sulfotransferase from Flaveria bidentis [PMID 7991681], AtST3a was found to accept a number of flavonols and flavone aglycones, as well as their monosulfate esters as substrates [PMID 17095238].
2. quercetin 3-sulfate + 3'-phosphoadenylyl-sulfate => adenosine 3',5'-bisphosphate + H+ + quercetin-3,3'-bissulfate (EC 2.8.2.26; 2.8.2.26-RXN)
   no enzyme is linked to this step in the database
3. quercetin-3,3'-bissulfate + 3'-phosphoadenylyl-sulfate => adenosine 3',5'-bisphosphate + quercetin 3,3',7-trissulfate (EC 2.8.2.28; 2.8.2.28-RXN)
   no enzyme is linked to this step in the database
4. quercetin 3,3',7-trissulfate + 3'-phosphoadenylyl-sulfate => adenosine 3',5'-bisphosphate + H+ + quercetin 3 3',4',7-tetrasulfate (RXN-10132)
   no enzyme is linked to this step in the database
5. quercetin 3-sulfate + 3'-phosphoadenylyl-sulfate => adenosine 3',5'-bisphosphate + H+ + quercetin-3,4'-bissulfate (EC 2.8.2.27; 2.8.2.27-RXN)
   no enzyme is linked to this step in the database
   follows step 1
6. quercetin-3,4'-bissulfate + 3'-phosphoadenylyl-sulfate => adenosine 3',5'-bisphosphate + quercetin 3,4',7-trisulfate (RXN-10130)
   no enzyme is linked to this step in the database
7. quercetin 3,4',7-trisulfate + 3'-phosphoadenylyl-sulfate => adenosine 3',5'-bisphosphate + H+ + quercetin 3 3',4',7-tetrasulfate (RXN-10131)
   no enzyme is linked to this step in the database
8. S-adenosyl-L-methionine + quercetin => H+ + isorhamnetin + S-adenosyl-L-homocysteine (EC 2.1.1.42; RXN-8262)
   enzyme: quercetin 3'-O-methyltransferase, encoded by AT4G26220; evidence: PMID 23416302, 23644174. Note: The CCoAOMT7 (AT4G26220) gene of Arabidopsis thaliana col belongs to a group of Mg2+-dependent low molecular weight (23–27 kDa) methyltransferases with a preference for caffeoyl coenzyme A esters known as CCoAOMTs. The gene was cloned and functionally expressed in Escherichia coli, and the recombinant protein was purified to homogeneity [PMID 23416302]. The purified protein was able to methylate trans-caffeoyl-CoA as expected, but was much more active with luteolin (3-fold) and quercetin (2-fold). The enzyme was also active with the flavanone (2S)-eriodictyol (at half the activity with trans-caffeoyl-CoA). Rather unusally, the enzyme could methylate this substrate at either the 3' or 4' positions,forming homoeriodictyol and (2S)-hesperetin, respectively [PMID 23416302]. The was used as part of an engineered pathway for the production of scopoletin [PMID 23644174]. The recombinant E. coli strain was able to produce 6.6 mg/L scopoletin in 60 h when 1 mM trans-caffeate was fed, indicating that the enzyme is functional in vivo and can utilize the Escherichia coli endogenous S-adenosyl-L-methionine as the methyl donor.
   enzyme: quercetin O-methyltransferase, encoded by AT4G26220; evidence: PMID 23416302, 23644174. Note: The CCoAOMT7 (AT4G26220) gene of Arabidopsis thaliana col belongs to a group of Mg2+-dependent low molecular weight (23–27 kDa) methyltransferases with a preference for caffeoyl coenzyme A esters known as CCoAOMTs. The gene was cloned and functionally expressed in Escherichia coli, and the recombinant protein was purified to homogeneity [PMID 23416302]. The purified protein was able to methylate trans-caffeoyl-CoA as expected, but was much more active with luteolin (3-fold) and quercetin (2-fold). The enzyme was also active with the flavanone (2S)-eriodictyol (at half the activity with trans-caffeoyl-CoA). Rather unusally, the enzyme could methylate this substrate at either the 3' or 4' positions,forming homoeriodictyol and (2S)-hesperetin, respectively [PMID 23416302]. The was used as part of an engineered pathway for the production of scopoletin [PMID 23644174]. The recombinant E. coli strain was able to produce 6.6 mg/L scopoletin in 60 h when 1 mM trans-caffeate was fed, indicating that the enzyme is functional in vivo and can utilize the Escherichia coli endogenous S-adenosyl-L-methionine as the methyl donor.
   enzyme: flavonol 3'-O-methyltransferase, encoded by OMT1 (AT5G54160); inhibited by NiSO4, p-chloromercuribenzoate, Ni2+; evidence: PMID 10700397, 12777055. Note: This enzyme has been shown to act as a 3'-O-methyltransferase on a variety of substrates, based both on in vitro assays and mutant phenotypes. The substrates characterized to date are quercetin [PMID 10700397, 12777055], myricetin [PMID 10700397], and caffeic acid, 5-OH-ferulic acid, 5-OH-coniferaldehyde, and 5-OH-coniferyl alcohol [PMID 12777055]. Another papers identifies the enzyme as a flavonol 3'-methyltransferase [PMID 10700397].
9. isorhamnetin + 3'-phosphoadenylyl-sulfate => adenosine 3',5'-bisphosphate + H+ + isorhamnetin 3-sulfate (RXN-10138)
   no enzyme is linked to this step in the database
10. isorhamnetin 3-sulfate + 3'-phosphoadenylyl-sulfate => H+ + adenosine 3',5'-bisphosphate + isorhamnetin 3, 4'-bisulfate (RXN-10244)
   no enzyme is linked to this step in the database

Genes (12): AT2G27570, AT5G43690, AT2G03750, AT3G45080, SOT7, ST4A, ST4C, AT3G51210, AT3G45070, AT4G26280, AT4G26220, OMT1

Identifier: PWY-6199
Pathway class: Flavonol Biosynthesis
Linked pathways: quercetin -> flavonol biosynthesis -> quercetin glycoside biosynthesis (Arabidopsis)
References: PMID 17095238, 1309801, 1741382, 16666908, 17587669

Summary:
Supporting evidence for this pathway in Arabidopsis thaliana col: Enzyme(s) that catalyzes one or more of the key reactions in this pathway were predicted in Arabidopsis thaliana col. Summary from MetaCyc: Flavonoids are a class of plant secondary metabolites widely distributed in the plant kingdom. Over 10,000 flavonoids have been described in the literature [PMID 17587669]. They display important functions as attractants for pollinators, protective agents against UV light and various pathogens, antibiotics, and signal molecules involved in symbiosis with Rhizobia. Apart from their biological functions, they are also known for their antioxidant and anticancer and other bioactivities in humans. Flavonoids are usually found as water-soluble glycosides. However, the occurrence of methoxylated, acylated or sulfated derivatives of flavonoids have also been reported in plants. The presence of over 80 different flavonoids sulfates has been reported from various plant species. Enzymatic sulfonation of flavonoids is catalyzed by a family of sulfotransferases (STs) that transfer the sulfonate group of 3'-phosphoadenylyl-sulfate to the hydroxyl group of a flavonoid to produce a sulfate flavonoid ester.
